EC 2.7.1.54: D-arabinokinase (BRENDA)
Synonyms: kinase, D-arabino- (phosphorylating)

Volk, W.A. Purification and properties of D-arabinokinase from Proprionibacterium pentosaceum (1962), J. Biol. Chem., 237, 19-23.
Organisms: Acidipropionibacterium acidipropionici, Acidipropionibacterium acidipropionici E14
Natural substrates and products: ATP + D-arabinose -> ADP + D-arabinose 5-phosphate [Acidipropionibacterium acidipropionici, Acidipropionibacterium acidipropionici E14]
Substrates and products: CTP + D-arabinose -> CDP + D-arabinose 5-phosphate (51% of activity with ATP) [Acidipropionibacterium acidipropionici]; GTP + D-arabinose -> GDP + D-arabinose 5-phosphate (GTP is as effective as ATP) [Acidipropionibacterium acidipropionici, Acidipropionibacterium acidipropionici E14]; ITP + D-arabinose -> IDP + D-arabinose 5-phosphate (88% of activity with ATP) [Acidipropionibacterium acidipropionici, Acidipropionibacterium acidipropionici E14]; D-ribose may be a substrate, D-glucose, D-galactose, D-mannose, D-fructose, D-xylose and L-arabinose are no substrates [Acidipropionibacterium acidipropionici, Acidipropionibacterium acidipropionici E14]; UTP + D-arabinose -> UDP + D-arabinose 5-phosphate (64% of activity with ATP) [Acidipropionibacterium acidipropionici]
Metals and ions: Mg2+ (requirement) [Acidipropionibacterium acidipropionici]; MnSO4 (Mn2+ can replace Mg2+) [Acidipropionibacterium acidipropionici]; Ca2+ is inactive [Acidipropionibacterium acidipropionici]
KM: 0.83 mM for ATP (pH 8.0, 37°C) [Acidipropionibacterium acidipropionici]; 1.2 mM for D-arabinose (pH 8.0, 37°C) [Acidipropionibacterium acidipropionici]
Specific activity: 37 µmol/min/mg (pH 8.0, 37°C) [Acidipropionibacterium acidipropionici]
pH optimum: 9.5 [Acidipropionibacterium acidipropionici]
pH range: 5.5-10.5 (40% of maximal activity at pH 5.5, 60% of maximal activity at pH 10.5) [Acidipropionibacterium acidipropionici]
Temperature optimum: 37 °C (assay at) [Acidipropionibacterium acidipropionici]
Stability: 0.1 M (NH4)2SO4 stabilizes during purification [Acidipropionibacterium acidipropionici]
Storage: 0°C, crude extract, stable for several weeks [Acidipropionibacterium acidipropionici]; 0°C, partially purified enzyme: 46% loss of activity after 1 week, complete loss of activity within 2 weeks [Acidipropionibacterium acidipropionici]
Purification: strain E14, partial [Acidipropionibacterium acidipropionici]